3-(4-azidobenzoyl)-6-hydroxy-2-(4-hydroxyphenyl)benzo(b)thiophene
Mus musculus, Comparative Toxicogenomics Database, MeSH C067851

3-(4-azidobenzoyl)-6-hydroxy-2-(4-hydroxyphenyl)benzo(b)thiophene results in decreased activity of protein:
- Cftr (PMID 10991979)

Effects on cell and tissue processes:
- [3-(4-azidobenzoyl)-6-hydroxy-2-(4-hydroxyphenyl)benzo(b)thiophene results in decreased activity of CFTR protein] which results in decreased regulation of monoatomic ion transmembrane transporter activity, in Fibroblasts, Cell Line (PMID 10991979)
